Drug: Levothyroxine (BAN)
KEGG drug D08125
Also called: Forthyron (TN)

Properties:
Formula: C15H11I4NO4
Exact mass: 776.6867
Mol weight: 776.87

Efficacy:
Replenisher (thyroid hormone)

Targets:
NR1A (THR)

Pathways of the targets:
Neuroactive ligand-receptor interaction (hsa04080)
Thyroid hormone signaling pathway (hsa04919)

Class:
Hormonal agent
DG01953  Thyroid preparation
DG01608  Thyroid hormone replenisher

Classification:
Drug groups > Hormonal agent > DG01953  Thyroid preparation > DG01608  Thyroid hormone replenisher > DG00510  Levothyroxine
Target-based classification of drugs > Nuclear receptors > Thyroid hormone like receptors > Thyroid hormone receptor (THR) > NR1A (THR)

Comment:
Same as: C01829
Chemical structure group: DG00510
Product (DG00510): D01010<JP/US> D11113<US>

Cross-references:
CAS: 51-48-9
PubChem: 96024815
PDB-CCD: T44[PDBj]
LigandBox: D08125
NIKKAJI: J4.118A
